Revised life cycle for the parasite Trypanosoma brucei
Unexpected plasticity in the life cycle of Trypanosoma brucei. Sarah Schuster, et al. eLife. 2021;10:e66028. PMC8448533, F9

Cell-cycle-arrested (G0) metacyclic trypanosomes are injected by the tsetse fly into the mammalian host’s skin. There, the parasites re-enter the cell cycle, and proliferate as () slender forms in the blood, while disseminating into the interstitium and various tissues, including fat and brain. At least two triggers (SIF or ES) launch the PAD1-dependent differentiation pathway (light green boxes) to the cell cycle-arrested () stumpy bloodstream stage. Stumpy trypanosomes can establish a fly infection when taken up with the bloodmeal of a tsetse. The work described here reveals that proliferating slender stage trypanosomes are equally effective for tsetse transmission, that a single parasite suffices, and that the population can continuously divide while differentiating to the procyclic insect stage. The triggers that initiate further developmental transitions are temperature (°C), cis-aconitate (CA) and glucose deprivation (↓Glc).

Candidate Drosophila melanogaster genes, from OCR of the figure and alias matching: sif, es, Stumpy, ca
